Pathway figure: GM1-gangliosidosis degradation pathway, sphingolipid synthesis pathway, and enzyme activity recovery with CRISPR-Cas9 and DNA template
Paper: Advances in Sphingolipidoses: CRISPR-Cas9 Editing as an Option for Modelling and Therapy. Renato Santos, et al. Int J Mol Sci. 2019 Dec;20(23):5897. PMC6928934, F1

Caption: GM1-gangliosidosis degradation pathway, sphingolipid synthesis pathway, and enzyme activity recovery with CRISPR-Cas9 and DNA template. The red lines describe the interrupted pathway of degradation due to a specific dysfunctional enzyme. In bold are the names of the sphingolipidoses caused by the mutated enzymes and the consequent interrupted pathways. Scheme drawn on the basis of the bibliography used in this review.
